Pathway figure: Metabolic signatures of the peritoneal microenvironment are associated with peritoneal inflammation and with perturbation of glucose metabolism and immunometabolism
Paper: Local Immunometabolic Intervention With Alanyl-Glutamine Resolves Peritoneal Dialysis-Induced Immune Cell Dysfunction. Rebecca Herzog, et al. Kidney Int Rep. 2026 May;11(5). PMC13087715, F3
Candidate Homo sapiens genes, from OCR of the figure and alias matching: VIT, DYSF, ZBED3, ENPP2, TG, ENHO, GCNT4, FXYD2, HMGB1, C1QTNF2, MYC, SGMS2, JAK2, ASAH2, SIRT6, IFNE, PPARG, C1QTNF12, ORMDL3, PC, LDLR, PNPLA6, CERS6, GYS2, NF2, LPGAT1, CYP8B1, BED, SLC10A2, KCNJ15

Caption: Metabolic signatures of the peritoneal microenvironment are associated with peritoneal inflammation and with perturbation of glucose metabolism and immunometabolism. (a) Principal component analysis of metabolic signatures in patients with high versus low peritoneal inflammation. (b) Metabolic pathway enrichment (FDR < 0.01) with significantly changed metabolites (n = 154, P < 0.05, linear mixed-model) in patients with high peritoneal inflammation. (c) Pathway enrichment network of shared metabolites (pathways connected if shared metabolites exceed 25% of the number of their combined metabolite sets); P value: circle color; circle size: fold enrichment ratio (hits/expected). (d) Activation network analysis of highly changed metabolites in the peritoneal microenvironment (n = 136, q < 0.05) with high peritoneal inflammation. (e) Activation network analysis of highly changed metabolites (q < 0.05) in patients with high cell function (high ex vivo–stimulated IL-6 release, stratified at median). (d and e) Oval shape: significantly changed metabolites; green: reduced abundance; red: increased abundance; diamonds: affected proteins; blue: inhibited; violet: activated; orange lines: findings inconsistent with downstream molecule state (per IPA data base). Bile acids: (GCDCA, glycochenodeoxycholic acid), (LCA, lithocholic acid), (TCA, taurocholic acid); CE, cholesterol esters; Cer, ceramides; DHA, dehydroascorbic acid; LPC, lysophosphatidylcholine; PC, phosphatidylcholines; PE. phosphatidylethanolamines; SM, sphingomyelins. (f) Correlation of peritoneal cell function and daily peritoneal glucose exposure (g/d), P = 0.0001, linear mixed-model
